EC 2.7.8.13: phospho-N-acetylmuramoyl-pentapeptide-transferase (part 2 of 2)

- Levilactobacillus brevis (strain ATCC 367 / BCRC 12310 / CIP 105137 / JCM 1170 / LMG 11437 / NCIMB 947 / NCTC 947) (Lactobacillus brevis): mraY (Q03QH3)
- Ligilactobacillus salivarius (strain UCC118) (Lactobacillus salivarius): mraY (Q1WT98)
- Limosilactobacillus fermentum (strain NBRC 3956 / LMG 18251) (Lactobacillus fermentum): mraY (B2GB76)
- Limosilactobacillus reuteri (strain DSM 20016) (Lactobacillus reuteri): mraY (A5VJ31)
- Limosilactobacillus reuteri subsp. reuteri (strain JCM 1112) (Lactobacillus reuteri): mraY (B2G6K3)
- Listeria innocua serovar 6a (strain ATCC BAA-680 / CLIP 11262): mraY (Q929Y0)
- Listeria monocytogenes serotype 4b (strain CLIP80459): mraY (C1KWZ0)
- Listeria monocytogenes serotype 4b (strain F2365): mraY (Q71XX6)
- Listeria monocytogenes serovar 1/2a (strain ATCC BAA-679 / EGD-e): mraY (Q8Y5M0)
- Listeria welshimeri serovar 6b (strain ATCC 35897 / DSM 20650 / CCUG 15529 / CIP 8149 / NCTC 11857 / SLCC 5334 / V8): mraY (A0AKD7)
- Magnetococcus marinus (strain ATCC BAA-1437 / JCM 17883 / MC-1): mraY (A0L5N4)
- Mannheimia succiniciproducens (strain KCTC 0769BP / MBEL55E): mraY (Q65RY3)
- Maricaulis maris (strain MCS10) (Caulobacter maris): mraY (Q0AMW4)
- Maridesulfovibrio salexigens (strain ATCC 14822 / DSM 2638 / NCIMB 8403 / VKM B-1763) (Desulfovibrio salexigens): mraY (C6BYG9)
- Marinobacter nauticus (strain ATCC 700491 / DSM 11845 / VT8) (Marinobacter aquaeolei): mraY (A1U3G1)
- Marinomonas sp. (strain MWYL1): mraY (A6VYK1)
- Mesorhizobium japonicum (strain LMG 29417 / CECT 9101 / MAFF 303099) (Mesorhizobium loti (strain MAFF 303099)): mraY (Q98KB0)
- Methanothermobacter thermautotrophicus (strain ATCC 29096 / DSM 1053 / JCM 10044 / NBRC 100330 / Delta H) (Methanobacterium thermoautotrophicum): MTH_735 (O26830)
- Methylacidiphilum infernorum (isolate V4) (Methylokorus infernorum (strain V4)): mraY (B3DVW4)
- Methylibium petroleiphilum (strain ATCC BAA-1232 / LMG 22953 / PM1): mraY (A2SCY2)
- Methylobacillus flagellatus (strain ATCC 51484 / DSM 6875 / VKM B-1610 / KT): mraY (Q1GYZ8)
- Methylobacterium nodulans (strain LMG 21967 / CNCM I-2342 / ORS 2060): mraY (B8IMW7)
- Methylobacterium radiotolerans (strain ATCC 27329 / DSM 1819 / JCM 2831 / NBRC 15690 / NCIMB 10815 / 0-1): mraY (B1LXZ8)
- Methylobacterium sp. (strain 4-46): mraY (B0UFH5)
- Methylocella silvestris (strain DSM 15510 / CIP 108128 / LMG 27833 / NCIMB 13906 / BL2): mraY (B8ETL9)
- Methylococcus capsulatus (strain ATCC 33009 / NCIMB 11132 / Bath): mraY (Q604V4)
- Methylorubrum extorquens (strain CM4 / NCIMB 13688) (Methylobacterium extorquens): mraY (B7KU72)
- Methylorubrum populi (strain ATCC BAA-705 / NCIMB 13946 / BJ001) (Methylobacterium populi): mraY (B1Z8W9)
- Micrococcus luteus (strain ATCC 4698 / DSM 20030 / JCM 1464 / CCM 169 / CCUG 5858 / IAM 1056 / NBRC 3333 / NCIMB 9278 / NCTC 2665 / VKM Ac-2230) (Micrococcus lysodeikticus): mraY (C5CA33)
- Microcystis aeruginosa (strain NIES-843 / IAM M-2473): mraY (B0JFF7)
- Moorella thermoacetica (strain ATCC 39073 / JCM 9320): mraY (Q2RK82)
- Mycobacterium avium (strain 104): mraY (A0QF49)
- Mycobacterium bovis (strain ATCC BAA-935 / AF2122/97): mraY (P64260)
- Mycobacterium bovis (strain BCG / Pasteur 1173P2): mraY (A1KKJ9)
- Mycobacterium bovis (strain BCG / Tokyo 172 / ATCC 35737 / TMC 1019): mraY (C1AQ72)
- Mycobacterium leprae (strain Br4923): mraY (B8ZQP7)
- Mycobacterium leprae (strain TN): mraY (O69555)
- Mycobacterium marinum (strain ATCC BAA-535 / M): mraY (B2HGR9)
- Mycobacterium sp. (strain JLS): mraY (A3Q1M1)
- Mycobacterium sp. (strain KMS): mraY (A1UI57)
- Mycobacterium sp. (strain MCS): mraY (Q1B6W8)
- Mycobacterium tuberculosis (strain ATCC 25177 / H37Ra): mraY (A5U4I3)
- Mycobacterium tuberculosis (strain ATCC 25618 / H37Rv): mraY (P9WMW7)
- Mycobacterium tuberculosis (strain CDC 1551 / Oshkosh): mraY (P9WMW6)
- Mycobacterium ulcerans (strain Agy99): mraY (A0PTJ0)
- Mycobacteroides abscessus (strain ATCC 19977 / DSM 44196 / CCUG 20993 / CIP 104536 / JCM 13569 / NCTC 13031 / TMC 1543 / L948) (Mycobacterium abscessus): mraY (B1MP34)
- Mycolicibacterium gilvum (strain PYR-GCK) (Mycobacterium gilvum (strain PYR-GCK)): mraY (A4TBF2)
- Mycolicibacterium paratuberculosis (strain ATCC BAA-968 / K-10) (Mycobacterium paratuberculosis): mraY (Q73YQ5)
- Mycolicibacterium smegmatis (strain ATCC 700084 / mc(2)155) (Mycobacterium smegmatis): mraY (A0R019)
- Mycolicibacterium vanbaalenii (strain DSM 7251 / JCM 13017 / BCRC 16820 / KCTC 9966 / NRRL B-24157 / PYR-1) (Mycobacterium vanbaalenii): mraY (A1TAX1)
- Myxococcus xanthus (strain DK1622): mraY (Q1D0S7)
- Nautilia profundicola (strain ATCC BAA-1463 / DSM 18972 / AmH): mraY (B9L7V6)
- Neisseria gonorrhoeae (strain ATCC 700825 / FA 1090): mraY (Q5F6L4)
- Neisseria gonorrhoeae (strain NCCP11945): mraY (B4RQC9)
- Neisseria meningitidis serogroup A / serotype 4A (strain DSM 15465 / Z2491): mraY (Q9JSZ3)
- Neisseria meningitidis serogroup B (strain ATCC BAA-335 / MC58): mraY (Q9K0Y6)
- Neisseria meningitidis serogroup C (strain 053442): mraY (A9M2H7)
- Neisseria meningitidis serogroup C / serotype 2a (strain ATCC 700532 / DSM 15464 / FAM18): mraY (A1KVL7)
- Nitratidesulfovibrio vulgaris (strain ATCC 29579 / DSM 644 / CCUG 34227 / NCIMB 8303 / VKM B-1760 / Hildenborough) (Desulfovibrio vulgaris): mraY (Q728U5)
- Nitratidesulfovibrio vulgaris (strain DP4) (Desulfovibrio vulgaris): mraY (A1VBE5)
- Nitratiruptor sp. (strain SB155-2): mraY (A6Q1R7)
- Nitrobacter hamburgensis (strain DSM 10229 / NCIMB 13809 / X14): mraY (Q1QNU6)
- Nitrobacter winogradskyi (strain ATCC 25391 / DSM 10237 / CIP 104748 / NCIMB 11846 / Nb-255): mraY (Q3STT1)
- Nitrosococcus oceani (strain ATCC 19707 / BCRC 17464 / JCM 30415 / NCIMB 11848 / C-107): mraY (Q3J786)
- Nitrosomonas europaea (strain ATCC 19718 / CIP 103999 / KCTC 2705 / NBRC 14298): mraY (Q82VS6)
- Nitrosomonas eutropha (strain DSM 101675 / C91 / Nm57): mraY (Q0AJD8)
- Nitrosospira multiformis (strain ATCC 25196 / NCIMB 11849 / C 71): mraY (Q2Y635)
- Nocardia farcinica (strain IFM 10152): mraY (Q5YYY2)
- Nocardioides sp. (strain ATCC BAA-499 / JS614): mraY (A1SL83)
- Nostoc punctiforme (strain ATCC 29133 / PCC 73102): mraY (B2J5G4)
- Nostoc sp. (strain PCC 7120 / SAG 25.82 / UTEX 2576): mraY (Q8YP83)
- Novosphingobium aromaticivorans (strain ATCC 700278 / DSM 12444 / CCUG 56034 / CIP 105152 / NBRC 16084 / F199): mraY (Q2G998)
- Oceanobacillus iheyensis (strain DSM 14371 / CIP 107618 / JCM 11309 / KCTC 3954 / HTE831): mraY (Q8ER51)
- Oenococcus oeni (strain ATCC BAA-331 / PSU-1): mraY (Q04ES8)
- Oleidesulfovibrio alaskensis (strain ATCC BAA-1058 / DSM 17464 / G20) (Desulfovibrio alaskensis): mraY (Q313Q6)
- Opitutus terrae (strain DSM 11246 / JCM 15787 / PB90-1): mraY (B1ZU32)
- Orientia tsutsugamushi (strain Ikeda) (Rickettsia tsutsugamushi): mraY (B3CVD3)
- Paenarthrobacter aurescens (strain TC1): mraY (A1R5F5)
- Parabacteroides distasonis (strain ATCC 8503 / DSM 20701 / CIP 104284 / JCM 5825 / NCTC 11152): mraY (A6LEU6)
- Paraburkholderia phymatum (strain DSM 17167 / CIP 108236 / LMG 21445 / STM815) (Burkholderia phymatum): mraY (B2JHG3)
- Paraburkholderia phytofirmans (strain DSM 17436 / LMG 22146 / PsJN) (Burkholderia phytofirmans): mraY (B2SYX9)
- Paraburkholderia xenovorans (strain LB400): mraY (Q13TY9)
- Paracidovorax citrulli (strain AAC00-1) (Acidovorax citrulli): mraY (A1TKC8)
- Paracoccus denitrificans (strain Pd 1222): mraY (A1AZK6)
- Paramagnetospirillum magneticum (strain ATCC 700264 / AMB-1) (Magnetospirillum magneticum): mraY (Q2W0H6)
- Parasynechococcus marenigrum (strain WH8102): mraY (Q7U3B6)
- Parvibaculum lavamentivorans (strain DS-1 / DSM 13023 / NCIMB 13966): mraY (A7HVU4)
- Pasteurella multocida (strain Pm70): mraY (P57816)
- Pectobacterium atrosepticum (strain SCRI 1043 / ATCC BAA-672) (Erwinia carotovora subsp. atroseptica): mraY (Q6D0I0)
- Pectobacterium carotovorum subsp. carotovorum (strain PC1): mraY (C6DEU6)
- Pediococcus pentosaceus (strain ATCC 25745 / CCUG 21536 / LMG 10740 / 183-1w): mraY (Q03EY0)
- Pelagibacter ubique (strain HTCC1062): mraY (Q4FPK2)
- Pelobacter propionicus (strain DSM 2379 / NBRC 103807 / OttBd1): mraY (A1AU64)
- Pelodictyon phaeoclathratiforme (strain DSM 5477 / BU-1): mraY (B4SHE7)
- Pelotomaculum thermopropionicum (strain DSM 13744 / JCM 10971 / SI): mraY (A5D148)
- Petrotoga mobilis (strain DSM 10674 / SJ95): mraY (A9BGS8)
- Phenylobacterium zucineum (strain HLK1): mraY (B4RFS3)
- Phocaeicola vulgatus (strain ATCC 8482 / DSM 1447 / JCM 5826 / CCUG 4940 / NBRC 14291 / NCTC 11154) (Bacteroides vulgatus): mraY (A6L074)
- Photobacterium profundum (strain SS9): mraY (Q6LMF3)
- Photorhabdus laumondii subsp. laumondii (strain DSM 15139 / CIP 105565 / TT01) (Photorhabdus luminescens subsp. laumondii): mraY (Q7N144)
- Picosynechococcus sp. (strain ATCC 27264 / PCC 7002 / PR-6) (Agmenellum quadruplicatum): mraY (B1XNS2)
- Polaromonas naphthalenivorans (strain CJ2): mraY (A1VST9)
- Polaromonas sp. (strain JS666 / ATCC BAA-500): mraY (Q12EL8)
- Polynucleobacter asymbioticus (strain DSM 18221 / CIP 109841 / QLW-P1DMWA-1) (Polynucleobacter necessarius subsp. asymbioticus): mraY (A4SV71)
- Polynucleobacter necessarius subsp. necessarius (strain STIR1): mraY (B1XT06)
- Porphyromonas gingivalis (strain ATCC 33277 / DSM 20709 / CIP 103683 / JCM 12257 / NCTC 11834 / 2561): mraY (B2RIE8)
- Porphyromonas gingivalis (strain ATCC BAA-308 / W83): mraY (Q7MWM6)
- Prochlorococcus marinus (strain MIT 9215): mraY (A8G7L4)
- Prochlorococcus marinus (strain MIT 9301): mraY (A3PFJ8)
- Prochlorococcus marinus (strain MIT 9312): mraY (Q317T2)
- Prochlorococcus marinus (strain MIT 9313): mraY (Q7V3S7)
- Prochlorococcus marinus (strain MIT 9515): mraY (A2BZ97)
- Prochlorococcus marinus (strain NATL2A): mraY (Q46I69)
- Prochlorococcus marinus (strain SARG / CCMP1375 / SS120): mraY (Q7V9F5)
- Prochlorococcus marinus subsp. pastoris (strain CCMP1986 / NIES-2087 / MED4): mraY (Q7UZF8)
- Prosthecochloris aestuarii (strain DSM 271 / SK 413): mraY (B4S6R2)
- Proteus mirabilis (strain HI4320): mraY (B4F114)
- Protochlamydia amoebophila (strain UWE25): mraY (Q6MBS3)
- Pseudarthrobacter chlorophenolicus (strain ATCC 700700 / DSM 12829 / CIP 107037 / JCM 12360 / KCTC 9906 / NCIMB 13794 / A6) (Arthrobacter chlorophenolicus): mraY (B8HGW7)
- Pseudoalteromonas atlantica (strain T6c / ATCC BAA-1087): mraY (Q15Q14)
- Pseudoalteromonas translucida (strain TAC 125): mraY (Q3IG01)
- Pseudomonas aeruginosa (strain ATCC 15692 / DSM 22644 / CIP 104116 / JCM 14847 / LMG 12228 / 1C / PRS 101 / PAO1): mraY (Q9HVZ8)
- Pseudomonas aeruginosa (strain LESB58): mraY (B7UZJ3)
- Pseudomonas aeruginosa (strain UCBPP-PA14): mraY (Q02H25)
- Pseudomonas entomophila (strain DSM 28517 / CCUG 61470 / CECT 7985 / L48): mraY (Q1I5B5)
- Pseudomonas fluorescens (strain ATCC BAA-477 / NRRL B-23932 / Pf-5): mraY (Q4K6J0)
- Pseudomonas fluorescens (strain Pf0-1): mraY (Q3K741)
- Pseudomonas fluorescens (strain SBW25): mraY (C3KCS7)
- Pseudomonas paraeruginosa (strain DSM 24068 / PA7) (Pseudomonas aeruginosa (strain PA7)): mraY (A6VB88)
- Pseudomonas putida (strain ATCC 47054 / DSM 6125 / CFBP 8728 / NCIMB 11950 / KT2440): mraY (Q88N79)
- Pseudomonas putida (strain ATCC 700007 / DSM 6899 / JCM 31910 / BCRC 17059 / LMG 24140 / F1): mraY (A5W8Q3)
- Pseudomonas putida (strain GB-1): mraY (B0KFS9)
- Pseudomonas putida (strain W619): mraY (B1J3K9)
- Pseudomonas savastanoi pv. phaseolicola (strain 1448A / Race 6) (Pseudomonas syringae pv. phaseolicola (strain 1448A / Race 6)): mraY (Q48EF5)
- Pseudomonas syringae pv. syringae (strain B728a): mraY (Q4ZNY7)
- Pseudomonas syringae pv. tomato (strain ATCC BAA-871 / DC3000): mraY (Q87WY2)
- Psychrobacter arcticus (strain DSM 17307 / VKM B-2377 / 273-4): mraY (Q4FQ10)
- Psychrobacter cryohalolentis (strain ATCC BAA-1226 / DSM 17306 / VKM B-2378 / K5): mraY (Q1Q851)
- Psychrobacter sp. (strain PRwf-1): mraY (A5WBQ6)
- Psychromonas ingrahamii (strain DSM 17664 / CCUG 51855 / 37): mraY (A1SU16)
- Ralstonia nicotianae (strain ATCC BAA-1114 / GMI1000) (Ralstonia solanacearum): mraY (Q8XVI4)
- Ralstonia pickettii (strain 12J): mraY (B2UCY0)
- Renibacterium salmoninarum (strain ATCC 33209 / DSM 20767 / JCM 11484 / NBRC 15589 / NCIMB 2235): mraY (A9WRE1)
- Rhizobium etli (strain ATCC 51251 / DSM 11541 / JCM 21823 / NBRC 15573 / CFN 42): mraY (Q2K6B8)
- Rhizobium etli (strain CIAT 652): mraY (B3PTW3)
- Rhizobium johnstonii (strain DSM 114642 / LMG 32736 / 3841) (Rhizobium leguminosarum bv. viciae): mraY (Q1ME30)
- Rhizobium leguminosarum bv. trifolii (strain WSM2304): mraY (B5ZWJ7)
- Rhizobium meliloti (strain 1021) (Ensifer meliloti) (Sinorhizobium meliloti): mraY (Q52952)
- Rhizobium rhizogenes (strain K84 / ATCC BAA-868) (Agrobacterium radiobacter): mraY (B9JH54)
- Rhizorhabdus wittichii (strain DSM 6014 / CCUG 31198 / JCM 15750 / NBRC 105917 / EY 4224 / RW1) (Sphingomonas wittichii): mraY (A5VDC9)
- Rhodococcus jostii (strain RHA1): mraY (Q0SHR8)
- Rhodococcus opacus (strain B4): mraY (C1AU58)
- Rhodopseudomonas palustris (strain ATCC BAA-98 / CGA009): mraY (Q6N408)
- Rhodopseudomonas palustris (strain BisA53): mraY (Q07PT6)
- Rhodopseudomonas palustris (strain BisB18): mraY (Q216E1)
- Rhodopseudomonas palustris (strain BisB5): mraY (Q133W8)
- Rhodopseudomonas palustris (strain HaA2): mraY (Q2IYL1)
- Rhodopseudomonas palustris (strain TIE-1): mraY (B3QFN4)
- Rhodospirillum centenum (strain ATCC 51521 / SW): mraY (B6IRG5)
- Rhodospirillum rubrum (strain ATCC 11170 / ATH 1.1.1 / DSM 467 / LMG 4362 / NCIMB 8255 / S1): mraY (Q2RVU1)
- Rickettsia africae (strain ESF-5): mraY (C3PP35)
- Rickettsia akari (strain Hartford): mraY (A8GP69)
- Rickettsia bellii (strain OSU 85-389): mraY (A8GVM4)
- Rickettsia bellii (strain RML369-C): mraY (Q1RI79)
- Rickettsia canadensis (strain McKiel): mraY (A8EY83)
- Rickettsia conorii (strain ATCC VR-613 / Malish 7): mraY (Q92H61)
- Rickettsia felis (strain ATCC VR-1525 / URRWXCal2) (Rickettsia azadi): mraY (Q4UMI7)
- Rickettsia massiliae (strain Mtu5): mraY (A8F278)
- Rickettsia montanensis: mraY (Q9AKP2)
- Rickettsia peacockii (strain Rustic): mraY (C4K1S5)
- Rickettsia prowazekii (strain Madrid E): mraY (Q9ZCW0)
- Rickettsia rickettsii: mraY (Q9AKI9)
- Rickettsia rickettsii (strain Iowa): mraY (B0BYF0)
- Rickettsia rickettsii (strain Sheila Smith): mraY (A8GSX5)
- Rickettsia typhi (strain ATCC VR-144 / Wilmington): mraY (Q9AKD8)
- Rippkaea orientalis (strain PCC 8801 / RF-1) (Cyanothece sp. (strain PCC 8801)): mraY (B7JVF4)
- Rubrobacter xylanophilus (strain DSM 9941 / JCM 11954 / NBRC 16129 / PRD-1): mraY (Q1AVX0)
- Ruegeria pomeroyi (strain ATCC 700808 / DSM 15171 / DSS-3) (Silicibacter pomeroyi): mraY (Q5LU74)
- Ruegeria sp. (strain TM1040) (Silicibacter sp.): mraY (Q1GF14)
- Ruthia magnifica subsp. Calyptogena magnifica: mraY (A1AVY0)
- Saccharophagus degradans (strain 2-40 / ATCC 43961 / DSM 17024): mraY (Q21MH2)
- Saccharopolyspora erythraea (strain ATCC 11635 / DSM 40517 / JCM 4748 / NBRC 13426 / NCIMB 8594 / NRRL 2338): mraY (A4FLW3)
- Salinibacter ruber (strain DSM 13855 / M31): mraY (Q2S531)
- Salinispora arenicola (strain CNS-205): mraY (A8LX83)
- Salinispora tropica (strain ATCC BAA-916 / DSM 44818 / JCM 13857 / NBRC 105044 / CNB-440): mraY (A4X9R8)
- Salmonella agona (strain SL483): mraY (B5F7W1)
- Salmonella arizonae (strain ATCC BAA-731 / CDC346-86 / RSK2980): mraY (A9MQC5)
- Salmonella choleraesuis (strain SC-B67): mraY (Q57TD3)
- Salmonella dublin (strain CT_02021853): mraY (B5FI69)
- Salmonella enteritidis PT4 (strain P125109): mraY (B5R2M1)
- Salmonella gallinarum (strain 287/91 / NCTC 13346): mraY (B5RH61)
- Salmonella heidelberg (strain SL476): mraY (B4TJ84)
- Salmonella newport (strain SL254): mraY (B4SU47)
- Salmonella paratyphi A (strain AKU_12601): mraY (B5BLB9)
- Salmonella paratyphi A (strain ATCC 9150 / SARB42): mraY (Q5PDC3)
- Salmonella paratyphi B (strain ATCC BAA-1250 / SPB7): mraY (A9MZL6)
- Salmonella paratyphi C (strain RKS4594): mraY (C0Q5I3)
- Salmonella schwarzengrund (strain CVM19633): mraY (B4TXH5)
- Salmonella typhi: mraY (Q8Z9H1)
- Salmonella typhimurium (strain LT2 / SGSC1412 / ATCC 700720): mraY (Q8ZRU5)
- Serratia proteamaculans (strain 568): mraY (A8G9S4)
- Shewanella amazonensis (strain ATCC BAA-1098 / SB2B): mraY (A1S2F6)
- Shewanella baltica (strain OS155 / ATCC BAA-1091): mraY (A3CZL8)
- Shewanella baltica (strain OS185): mraY (A6WIC8)
- Shewanella baltica (strain OS195): mraY (A9KY26)
- Shewanella baltica (strain OS223): mraY (B8E695)
- Shewanella denitrificans (strain OS217 / ATCC BAA-1090 / DSM 15013): mraY (Q12SC9)
- Shewanella frigidimarina (strain NCIMB 400): mraY (Q07WI2)
- Shewanella halifaxensis (strain HAW-EB4): mraY (B0TQN4)
- Shewanella loihica (strain ATCC BAA-1088 / PV-4): mraY (A3QIM4)
- Shewanella oneidensis (strain ATCC 700550 / JCM 31522 / CIP 106686 / LMG 19005 / NCIMB 14063 / MR-1): mraY (Q8E9P5)
- Shewanella pealeana (strain ATCC 700345 / ANG-SQ1): mraY (A8H987)
- Shewanella piezotolerans (strain WP3 / JCM 13877): mraY (B8CNK8)
- Shewanella putrefaciens (strain CN-32 / ATCC BAA-453): mraY (A4Y2N3)
- Shewanella sediminis (strain HAW-EB3): mraY (A8FQ97)
- Shewanella sp. (strain ANA-3): mraY (A0L1P5)
- Shewanella sp. (strain MR-4): mraY (Q0HE80)
- Shewanella sp. (strain MR-7): mraY (Q0HZR9)
- Shewanella sp. (strain W3-18-1): mraY (A1REZ3)
- Shewanella violacea (strain JCM 10179 / CIP 106290 / LMG 19151 / DSS12): mraY (Q9F1N3)
- Shewanella woodyi (strain ATCC 51908 / MS32): mraY (B1KKY0)
- Shigella boydii serotype 18 (strain CDC 3083-94 / BS512): mraY (B2U292)
- Shigella boydii serotype 4 (strain Sb227): mraY (Q326E8)
- Shigella dysenteriae serotype 1 (strain Sd197): mraY (Q32K05)
- Shigella flexneri: mraY (P0A6W4)
- Shigella flexneri serotype 5b (strain 8401): mraY (Q0T8B0)
- Shigella sonnei (strain Ss046): mraY (Q3Z5S2)
- Shouchella clausii (strain KSM-K16) (Alkalihalobacillus clausii): mraY (Q5WFG7)
- Sinorhizobium fredii (strain NBRC 101917 / NGR234): mraY (C3MEN2)
- Sinorhizobium medicae (strain WSM419) (Ensifer medicae): mraY (A6UB88)
- Sodalis glossinidius (strain morsitans): mraY (Q2NVV4)
- Solibacter usitatus (strain Ellin6076): mraY (Q01Q45)
- Solidesulfovibrio magneticus (strain ATCC 700980 / DSM 13731 / RS-1) (Desulfovibrio magneticus): mraY (C4XK72)
- Sorangium cellulosum (strain So ce56) (Polyangium cellulosum (strain So ce56)): mraY (A9FI43)
- Sphingopyxis alaskensis (strain DSM 13593 / LMG 18877 / RB2256) (Sphingomonas alaskensis): mraY (Q1GRX6)
- Staphylococcus aureus: mraY (P0C1R8)
- Staphylococcus aureus (strain COL): mraY (Q5HGP9)
- Staphylococcus aureus (strain JH1): mraY (A6U102)
- Staphylococcus aureus (strain JH9): mraY (A5IS68)
- Staphylococcus aureus (strain MRSA252): mraY (Q6GHQ3)
- Staphylococcus aureus (strain MSSA476): mraY (Q6GA30)
- Staphylococcus aureus (strain MW2): mraY (Q8NX36)
- Staphylococcus aureus (strain Mu3 / ATCC 700698): mraY (A7X1C2)
- Staphylococcus aureus (strain Mu50 / ATCC 700699): mraY (P68782)
- Staphylococcus aureus (strain N315): mraY (P68783)
- Staphylococcus aureus (strain NCTC 8325 / PS 47): mraY (Q2FZ93)
- Staphylococcus aureus (strain Newman): mraY (A6QG82)
- Staphylococcus aureus (strain USA300 / TCH1516): mraY (A8Z3M3)
- Staphylococcus aureus (strain USA300): mraY (Q2FHQ5)
- Staphylococcus aureus (strain bovine RF122 / ET3-1): mraY (Q2YXE0)
- Staphylococcus carnosus (strain TM300): mraY (B9DPR2)
- Staphylococcus epidermidis (strain ATCC 12228 / FDA PCI 1200): mraY (Q8CPK7)
- Staphylococcus epidermidis (strain ATCC 35984 / DSM 28319 / BCRC 17069 / CCUG 31568 / BM 3577 / RP62A): mraY (Q5HQ10)
- Staphylococcus haemolyticus (strain JCSC1435): mraY (Q4L5N3)
- Staphylococcus saprophyticus subsp. saprophyticus (strain ATCC 15305 / DSM 20229 / NCIMB 8711 / NCTC 7292 / S-41): mraY (Q49WW4)
- Streptococcus agalactiae serotype III (strain NEM316): mraY (Q8E779)
- Streptococcus agalactiae serotype Ia (strain ATCC 27591 / A909 / CDC SS700): mraY (Q3K391)
- Streptococcus agalactiae serotype V (strain ATCC BAA-611 / 2603 V/R): mraY (Q8E1R5)
- Streptococcus equi subsp. equi (strain 4047): mraY (C0M7A5)
- Streptococcus equi subsp. zooepidemicus (strain H70): mraY (C0MGW1)
- Streptococcus equi subsp. zooepidemicus (strain MGCS10565): mraY (B4U4K1)
- Streptococcus gordonii (strain Challis / ATCC 35105 / BCRC 15272 / CH1 / DL1 / V288): mraY (A8AVT2)
- Streptococcus mutans serotype c (strain ATCC 700610 / UA159): mraY (Q8DVM4)
- Streptococcus pneumoniae (strain 70585): mraY (C1CBB5)
- Streptococcus pneumoniae (strain ATCC 700669 / Spain 23F-1): mraY (B8ZL54)
- Streptococcus pneumoniae (strain ATCC BAA-255 / R6): mraY (Q8DR69)
- Streptococcus pneumoniae (strain CGSP14): mraY (B2ISQ5)
- Streptococcus pneumoniae (strain Hungary19A-6): mraY (B1I956)
- Streptococcus pneumoniae (strain P1031): mraY (C1CIK1)
- Streptococcus pneumoniae (strain Taiwan19F-14): mraY (C1CPL3)
- Streptococcus pneumoniae serotype 19F (strain G54): mraY (B5E6Z5)
- Streptococcus pneumoniae serotype 2 (strain D39 / NCTC 7466): mraY (Q04MC4)
- Streptococcus pneumoniae serotype 4 (strain ATCC BAA-334 / TIGR4): mraY (P0CB59)
- Streptococcus pyogenes serotype M1: mraY (Q99YK2)
- Streptococcus pyogenes serotype M12 (strain MGAS2096): mraY (Q1JAG8)
- Streptococcus pyogenes serotype M12 (strain MGAS9429): mraY (Q1JKM0)
- Streptococcus pyogenes serotype M18 (strain MGAS8232): mraY (Q8NZY2)
- Streptococcus pyogenes serotype M2 (strain MGAS10270): mraY (Q1JFL1)
- Streptococcus pyogenes serotype M28 (strain MGAS6180): mraY (Q48RZ3)
- Streptococcus pyogenes serotype M3 (strain ATCC BAA-595 / MGAS315): mraY (P0DB42)
- Streptococcus pyogenes serotype M3 (strain SSI-1): mraY (P0DB43)
- Streptococcus pyogenes serotype M4 (strain MGAS10750): mraY (Q1J5G1)
- Streptococcus pyogenes serotype M49 (strain NZ131): mraY (B5XML0)
- Streptococcus pyogenes serotype M5 (strain Manfredo): mraY (A2RD43)
- Streptococcus pyogenes serotype M6 (strain ATCC BAA-946 / MGAS10394): mraY (Q5XAL6)
- Streptococcus sanguinis (strain SK36): mraY (A3CPZ6)
- Streptococcus suis (strain 05ZYH33): mraY (A4VX68)
- Streptococcus suis (strain 98HAH33): mraY (A4W3H1)
- Streptococcus thermophilus (strain ATCC BAA-250 / LMG 18311): mraY (Q5M2U9)
- Streptococcus thermophilus (strain ATCC BAA-491 / LMD-9): mraY (Q03J12)
- Streptococcus thermophilus (strain CNRZ 1066): mraY (Q5LY94)
- Streptococcus uberis (strain ATCC BAA-854 / 0140J): mraY (B9DV75)
- Streptomyces avermitilis (strain ATCC 31267 / DSM 46492 / JCM 5070 / NBRC 14893 / NCIMB 12804 / NRRL 8165 / MA-4680): mraY (Q82AD9)
- Streptomyces coelicolor (strain ATCC BAA-471 / A3(2) / M145): mraY (P56833)
- Streptomyces griseus subsp. griseus (strain JCM 4626 / CBS 651.72 / NBRC 13350 / KCC S-0626 / ISP 5235): mraY (B1W0I7)
- Stutzerimonas stutzeri (strain A1501) (Pseudomonas stutzeri): mraY (A4VIH5)
- Sulfurimonas denitrificans (strain ATCC 33889 / DSM 1251) (Thiomicrospira denitrificans (strain ATCC 33889 / DSM 1251)): mraY (Q30Q39)
- Sulfurovum sp. (strain NBC37-1): mraY (A6QCC3)
- Symbiobacterium thermophilum (strain DSM 24528 / JCM 14929 / IAM 14863 / T): mraY (Q67Q50)
- Synechococcus elongatus (strain ATCC 33912 / PCC 7942 / FACHB-805) (Anacystis nidulans R2): mraY (Q31RY5)
- Synechococcus sp. (strain ATCC 27144 / PCC 6301 / SAUG 1402/1) (Anacystis nidulans): mraY (Q5N2C7)
- Synechococcus sp. (strain CC9311): mraY (Q0I604)
- Synechococcus sp. (strain CC9605): mraY (Q3AG75)
- Synechococcus sp. (strain CC9902): mraY (Q3AVL6)
- Synechococcus sp. (strain JA-2-3B'a(2-13)) (Cyanobacteria bacterium Yellowstone B-Prime): mraY (Q2JMC1)
- Synechococcus sp. (strain JA-3-3Ab) (Cyanobacteria bacterium Yellowstone A-Prime): mraY (Q2JT76)
- Synechococcus sp. (strain RCC307): mraY (A5GX19)
- Synechococcus sp. (strain WH7803): mraY (A5GPT3)
- Synechocystis sp. (strain ATCC 27184 / PCC 6803 / Kazusa): mraY (Q55986)
- Syntrophotalea carbinolica (strain DSM 2380 / NBRC 103641 / GraBd1) (Pelobacter carbinolicus): mraY (Q3A2G3)
- Syntrophus aciditrophicus (strain SB): mraY (Q2LR51)
- Teredinibacter turnerae (strain ATCC 39867 / T7901): mraY (C5BP37)
- Thermoanaerobacter pseudethanolicus (strain ATCC 33223 / 39E) (Clostridium thermohydrosulfuricum): mraY (B0K8K4)
- Thermoanaerobacter sp. (strain X514): mraY (B0K3H3)
- Thermobifida fusca (strain YX): mraY (Q47QX2)
- Thermodesulfovibrio yellowstonii (strain ATCC 51303 / DSM 11347 / YP87): mraY (B5YFT8)
- Thermosynechococcus vestitus (strain NIES-2133 / IAM M-273 / BP-1): mraY (Q8DK95)
- Thermotoga maritima (strain ATCC 43589 / DSM 3109 / JCM 10099 / NBRC 100826 / MSB8): mraY (Q9WY77)
- Thermotoga neapolitana (strain ATCC 49049 / DSM 4359 / NBRC 107923 / NS-E): mraY (B9K6P4)
- Thermotoga petrophila (strain ATCC BAA-488 / DSM 13995 / JCM 10881 / RKU-1): mraY (A5IKI6)
- Thermotoga sp. (strain RQ2): mraY (B1L9R8)
- Thioalkalivibrio sulfidiphilus (strain HL-EbGR7): mraY (B8GMM6)
- Thiobacillus denitrificans (strain ATCC 25259 / T1): mraY (Q3SMH6)
- Tolumonas auensis (strain DSM 9187 / NBRC 110442 / TA 4): mraY (C4LA22)
- Treponema pallidum (strain DSM 117211 / Nichols): mraY (O83365)
- Treponema pallidum subsp. pallidum (strain SS14): mraY (B2S2U2)
- Trichlorobacter lovleyi (strain ATCC BAA-1151 / DSM 17278 / SZ) (Geobacter lovleyi): mraY (B3E3Y5)
- Trichormus variabilis (strain ATCC 29413 / PCC 7937) (Anabaena variabilis): mraY (Q3MDP5)
- Tropheryma whipplei (strain TW08/27) (Whipple's bacillus): mraY (Q83HJ8)
- Tropheryma whipplei (strain Twist) (Whipple's bacillus): mraY (Q83GN4)
- Variovorax paradoxus (strain S110): mraY (C5CNF1)
- Verminephrobacter eiseniae (strain EF01-2): mraY (A1WRK8)
- Vesicomyosocius okutanii subsp. Calyptogena okutanii (strain HA): mraY (A5CXA6)
- Vibrio atlanticus (strain LGP32) (Vibrio splendidus (strain Mel32)): mraY (B7VJ00)
- Vibrio campbellii (strain ATCC BAA-1116): mraY (A7MWL2)
- Vibrio cholerae serotype O1 (strain ATCC 39315 / El Tor Inaba N16961): mraY (Q9KPG4)
- Vibrio cholerae serotype O1 (strain ATCC 39541 / Classical Ogawa 395 / O395): mraY (A5F5N2)
- Vibrio cholerae serotype O1 (strain M66-2): mraY (C3LQU9)
- Vibrio parahaemolyticus serotype O3:K6 (strain RIMD 2210633): mraY (Q87SG7)
- Vibrio vulnificus (strain CMCP6): mraY (Q8DEK7)
- Vibrio vulnificus (strain YJ016): mraY (Q7MNV4)
- Wigglesworthia glossinidia brevipalpis: mraY (Q8D2Z3)
- Wolbachia pipientis wMel: mraY (Q73G61)
- Wolbachia sp. subsp. Brugia malayi (strain TRS): mraY (Q5GRZ3)
- Wolbachia sp. subsp. Drosophila simulans (strain wRi): mraY (C0R4W3)
- Wolinella succinogenes (strain ATCC 29543 / DSM 1740 / CCUG 13145 / JCM 31913 / LMG 7466 / NCTC 11488 / FDC 602W) (Vibrio succinogenes): mraY (Q7M7X0)
- Xanthobacter versatilis: mraY (A7IGE9)
- Xanthomonas campestris pv. campestris (strain 8004): mraY (Q4UQW8)
- Xanthomonas campestris pv. campestris (strain ATCC 33913 / DSM 3586 / NCPPB 528 / LMG 568 / P 25): mraY (Q8PCK2)
- Xanthomonas campestris pv. campestris (strain B100): mraY (B0RVA7)
- Xanthomonas citri pv. citri (strain 306): mraY (Q8PPB0)
- Xanthomonas euvesicatoria pv. vesicatoria (strain 85-10) (Xanthomonas campestris pv. vesicatoria): mraY (Q3BXF4)
- Xanthomonas oryzae pv. oryzae (strain KACC10331 / KXO85): mraY (Q5GW39)
- Xanthomonas oryzae pv. oryzae (strain MAFF 311018): mraY (Q2NZB6)
- Xanthomonas oryzae pv. oryzae (strain PXO99A): mraY (B2SNZ1)
- Xylella fastidiosa (strain 9a5c): mraY (Q9PF83)
- Xylella fastidiosa (strain M12): mraY (B0U4Z9)
- Xylella fastidiosa (strain M23): mraY (B2I9B5)
- Xylella fastidiosa (strain Temecula1 / ATCC 700964): mraY (Q87AF7)
- Yersinia enterocolitica serotype O:8 / biotype 1B (strain NCTC 13174 / 8081): mraY (A1JJJ0)
- Yersinia pestis: mraY (Q8ZIF2)
- Yersinia pestis (strain Pestoides F): mraY (A4TQ86)
- Yersinia pestis bv. Antiqua (strain Angola): mraY (A9R127)
- Yersinia pestis bv. Antiqua (strain Antiqua): mraY (Q1C211)
- Yersinia pestis bv. Antiqua (strain Nepal516): mraY (Q1CMN0)
- Yersinia pseudotuberculosis serotype I (strain IP32953): mraY (Q66EK8)
- Yersinia pseudotuberculosis serotype IB (strain PB1/+): mraY (B2K4E3)
- Yersinia pseudotuberculosis serotype O:1b (strain IP 31758): mraY (A7FM69)
- Yersinia pseudotuberculosis serotype O:3 (strain YPIII): mraY (B1JK84)
- Zymomonas mobilis subsp. mobilis (strain ATCC 31821 / ZM4 / CP4): mraY (P56834)
